P4 P-type ATPases: Phospholipid-transporting ATPases
Organism: Homo sapiens
Source: scConnect, family

Members (15):
ATP10A, ATP10B, ATP10D, ATP11A, ATP11B, ATP11C, ATP8A1, ATP8A2, ATP8B1, ATP8B2, ATP8B3, ATP8B4, ATP9A, ATP9B, TMEM30A